OptFlux repository model iMF721: Lysine degradation
Organism: an organism that the file does not name
3 reactions and 7 genes.
The model file names no subsystems; reactions are grouped by the subsystem or pathway that their identifiers have in BiGG, VMH, KEGG or MetaCyc, so a group may be only a fragment of its pathway.

1. Butanoyl-CoA:(acceptor) 2,3-oxidoreductase (rxn00868), EC 1.3.1.44
   NAD + Butyryl-CoA <-> NADH + H+ + Crotonyl-CoA  (cytosol)
   Genes: (PSHAb0374) or (PSHAa0907 and PSHAa1952 and PSHAa2131) or (PSHAa1920) or (PSHAa0885)

2. 6-Amino-2-oxohexanoate cyclation (rxn02916)
   2-Oxo-6-aminocaproate -> H2O + H+ + delta1-Piperideine-2-carboxylate  (cytosol)
   Genes: none (spontaneous)

3. L-Lysine 2,3-aminomutase (rxn00321), EC 5.4.3.2
   L-Lysine <-> L-beta-Lysine  (cytosol)
   Genes: PSHAa0473

Genes: PSHAb0374, PSHAa0907, PSHAa1952, PSHAa2131, PSHAa1920, PSHAa0885, PSHAa0473